coenzyme B/coenzyme M regeneration II (ferredoxin-dependent) (MetaCyc pathway; reactions matched in BKMS-react)

1. 2 oxidized ferredoxin [iron-sulfur] cluster + CoB + CoM = 2 reduced ferredoxin [iron-sulfur] cluster + CoM-S-S-CoB + 2 H+
   enzyme: ferredoxin:CoB-CoM heterodisulfide reductase (EC 1.8.7.3)
   note: natural substrates, generic, protein
   ids: MetaCyc RXN-18520; BRENDA BR52239
Gene names in square brackets are Swiss-Prot proteins with that EC number.